Relations of Homo sapiens IL17RB in Comparative Toxicogenomics Database, through Pathway Commons
Pathway Commons computed the links between genes from records about chemicals. Many just mean that two genes share a chemical or a treatment in the cited papers.

IL17RB has its expression controlled by AHR [PMID 20619336]; ESR1 [PMID 18310284]; ESR2 [PMID 18310284, 20404318].
IL17RB is affected by (-)-demecolcine [PMID 23649840]; 17beta-estradiol [PMID 17121429, 20404318, 20660070, 23144751, 25321415, 31614463]; 2,3,7,8-tetrachlorodibenzodioxine [PMID 19692669, 20106945, 20619336, 21570461, 22298810, 26159488]; 2,3-dimethoxynaphthalene-1,4-dione [PMID 17547211]; 3,3',4,4',5-pentachlorobiphenyl [PMID 19692669]; Butylparaben [PMID 17121429]; CGP 52608 [PMID 28238834]; Mercury [PMID 17547211]; N-nitrosodimethylamine [PMID 17547211]; Resveratrol [PMID 19167446]; Vincristine [PMID 23649840]; all-trans-retinoic acid [PMID 23724009]; belinostat [PMID 27188386]; benzo[a]pyrene [PMID 20106945, 27901495]; bisphenol A [PMID 30903817]; calcitriol [PMID 21592394]; chromium atom [PMID 17547211]; cisplatin [PMID 25596134]; copper(II) sulfate [PMID 19549813]; coumestrol [PMID 18310284, 19167446]; cyclosporin A [PMID 19770486, 20106945, 21632981, 25562108, 25596134]; dioxygen [PMID 25596134]; entinostat [PMID 27188386]; ethyl methanesulfonate [PMID 23649840]; formaldehyde [PMID 23649840].
IL17RB is affected by fulvestrant [PMID 19016759]; methotrexate [PMID 17400583]; methyl methanesulfonate [PMID 23649840]; methylparaben [PMID 17121429]; paracetamol [PMID 22230336, 32479839]; perfluorononanoic acid [PMID 32588087]; potassium dichromate [PMID 17547211]; progesterone [PMID 20660070, 21273126]; quercetin [PMID 21632981]; sirolimus [PMID 19016759]; sunitinib [PMID 31533062]; temozolomide [PMID 31758290]; testosterone [PMID 21592394]; tris(2-butoxyethyl) phosphate [PMID 29024780]; troglitazone [PMID 19140230, 25596134]; valproic acid [PMID 24935251, 25979313, 29154799]; zoledronic acid [PMID 24714768, 25596134].
IL17RB is in a complex with RORA.